Mir214 (MGI:MGI:2676890)
GO-CAM causal activity model. Organism: Mus musculus.

Annotated activities:
- Mir214 acts causally upstream of or within cellular response to mechanical stimulus [direct assay: PMID 25959411]
- Mir214 acts causally upstream of or within positive regulation of skeletal muscle tissue development [mutant phenotype: PMID 20534588]
- Mir214 acts causally upstream of or within negative regulation of fatty acid oxidation (occurs in cardiac muscle tissue) [mutant phenotype: PMID 24011070]
- Mir214 acts causally upstream of or within miRNA-mediated post-transcriptional gene silencing (input Nras) [direct assay: PMID 20534588]
- Mir214 acts causally upstream of or within type B pancreatic cell development [direct assay: PMID 17804764]
- Mir214 acts causally upstream of or within negative regulation of osteoblast differentiation [mutant phenotype: PMID 20534588]
- Mir214 acts causally upstream of or within response to oxygen levels [direct assay: PMID 18723672]
- Mir214 acts causally upstream of or within cellular response to hypoxia (occurs in cardiac muscle tissue) [genetic interaction: PMID 24011070]
- Mir214 acts causally upstream of or within cellular response to amino acid stimulus (occurs in liver) [direct assay: PMID 20548288]
- Mir214 acts causally upstream of or within negative regulation of cell cycle [mutant phenotype: PMID 20534588]